Pathway figure: Schematic summary indicating BFT-induced signaling involved in Srx-1 induction and apoptotic inhibition in IECs
Paper: Bacteroides fragilis Enterotoxin Induces Sulfiredoxin-1 Expression in Intestinal Epithelial Cell Lines Through a Mitogen-Activated Protein Kinases- and Nrf2-Dependent Pathway, Leading to the Suppression of Apoptosis. Jong Ik Jeon, et al. Int J Mol Sci. 2020 Aug;21(15):5383. PMC7432937, F9
Automatic matches of the figure's words to Homo sapiens gene names (unchecked): PITX1, MAPK14, MAPK11, MAPK13, MAPK12, SRXN1
